DOX1, alpha-dioxygenase (Arabidopsis thaliana)
==============================================

Lipid-related gene in the LIPID MAPS Proteome Database (LMP009842). Gene ID 821135. UniProt Q9SGH6.

Synonyms: alpha-dioxygenase 1; ALPHA-DOX1; DIOX1; DOX1; PADOX-1; plant alpha dioxygenase 1; T13O15.6; T13O15_6
Alternate names: alpha-dioxygenase
EC Number: 1.14.99.-
Summary: Encodes an alpha-dioxygenase involved in protection against oxidative stress and cell death. Induced in response to Salicylic acid and oxidative stress. Independent of NPR1 in induction by salicylic acid.
Biophysicochemical Properties: Kinetic parameters: KM=18 uM for linolenic acid (at pH 8 and 30 degrees Celsius) {ECO:0000269 PubMed:10455113}; KM=17 uM for linoleic acid (at pH 8 and 30 degrees Celsius) {ECO:0000269 PubMed:10455113}; KM=13 uM for oleic acid (at pH 8 and 30 degrees Celsius) {ECO:0000269 PubMed:10455113}; KM=11 uM for palmitic acid (at pH 8 and 30 degrees Celsius) {ECO:0000269 PubMed:10455113}; Vmax=119 nmol/min/mg enzyme with linolenic acid as substrate (at pH 8 and 30 degrees Celsius) {ECO:0000269 PubMed:10455113}; Vmax=111 nmol/min/mg enzyme with linoleic acid as substrate (at pH 8 and 30 degrees Celsius) {ECO:0000269 PubMed:10455113}; Vmax=91 nmol/min/mg enzyme with oleic acid as substrate (at pH 8 and 30 degrees Celsius) {ECO:0000269 PubMed:10455113}; Vmax=46 nmol/min/mg enzyme with palmitic acid as substrate (at pH 8 and 30 degrees Celsius) {ECO:0000269 PubMed:10455113};
Disruption Phenotype: Slightly higher accumulation of Pseudomonas syringae pv. tomato DC3000 in infected leaves. Partially impaired systemic acquired resistance (SAR) in response to incompatible interaction. When associated with LOX1 disruption; hypersensitivity to the growth-inhibitory effect of abscisic acid (ABA) accompanied by an accumulation of ABA-inducible marker genes. {ECO:0000269 PubMed:22199234}.
Function: Alpha-dioxygenase that catalyzes the primary oxygenation of fatty acids into oxylipins. Mediates a protection against oxidative stress and cell death, probably by generating some lipid-derived molecules. Promotes local and systemic plant defense in a salicylic acid (SA)-dependent manner, including the establishment of systemic acquired resistance (SAR) in response to incompatible interaction. Involved in a negative regulation of abscisic acid (ABA)-mediated signaling pathway. {ECO:0000269 PubMed:10455113, ECO:0000269 PubMed:12060227, ECO:0000269 PubMed:22199234}.
Induction: Induced by salicylic acid (SA) and by some chemicals generating reactive oxygen species (ROS, e.g. nitric oxide (NO), intracellular superoxide and singlet oxygen) such as sodium nitropruside (SNP), paraquat and rose bengal (RB). Accumulates locally, at the infection site, in response to both incompatible and compatible bacterial pathogens (e.g. Pseudomonas syringae pv. tomato DC3000) in a SA-dependent manner, with a faster response during hypersensitive reactions. {ECO:0000269 PubMed:12060227}.
Similarity: Belongs to the peroxidase family. {ECO:0000255 PROSITE-ProRule:PRU00298}.
Tissue Specificity: Expressed in roots (epiderm), mature flowers (e.g. anthers) and senescing leaves. {ECO:0000269 PubMed:12060227, ECO:0000269 PubMed:17369372}.
KEGG pathways: alpha-Linolenic acid metabolism
BioCyc pathways: fatty acid alpha-oxidation I
GO function: heme binding (IEA); metal ion binding (IEA); oxidoreductase activity, acting on single donors with incorporation of molecular oxygen, incorporation of two atoms of oxygen (IDA); peroxidase activity (IEA)
GO process: cell death (IEP); cellular response to nitric oxide (IEP); cellular response to reactive oxygen species (IEP); cellular response to salicylic acid stimulus (IEP); defense response to bacterium (IEP); defense response to fungus (IDA); fatty acid alpha-oxidation (IDA); lipid metabolic process (TAS); oxylipin biosynthetic process (IEA); plant-type hypersensitive response (IEA); (R)-2-hydroxy-alpha-linolenic acid biosynthetic process (IMP); response to abscisic acid (IMP); response to oxidative stress (IMP); response to salicylic acid (IEP); systemic acquired resistance (IMP)
GO component: monolayer-surrounded lipid storage body (IDA)
Domains: Haem peroxidase, animal; Haem_peroxidase